Homer1: innate immunity interactions
Curated in InnateDB. Organism: Mus musculus.

- Homer1 interacts with Cebpd (physical association; Homer1 dna). chromatin immunoprecipitation array, macrophage, bone marrow, PMID 19270711